Pathway: (S)-allantoin degradation
Organism: Agrobacterium fabrum (strain C58 / ATCC 33970) (Agrobacterium tumefaciens (strain C58))

Class: Nitrogen metabolism

Member: Putative ureidoglycolate lyase, gene Atu1409, UniProt Q8UFI8, EC 4.3.2.3
  (S)-ureidoglycolate = urea + glyoxylate [RHEA:11304]
  Cofactors: Ni(2+)
Member: Ureidoglycolate lyase, gene allA (Atu2324), UniProt Q8UD04, EC 4.3.2.3
  (S)-ureidoglycolate = urea + glyoxylate [RHEA:11304]
  Cofactors: Ni(2+)
  Function: Catalyzes the catabolism of the allantoin degradation intermediate (S)-ureidoglycolate, generating urea and glyoxylate. Involved in the utilization of allantoin as nitrogen source.
  Evidence for the pathway: by sequence model
